Il36g (MGI:MGI:2449929)
Organism: Mus musculus
Type: Gene Ontology causal activity model

Annotated activities:
- Il36g has cytokine activity [genetic interaction: PMID 21860022]
- Il36g acts causally upstream of or within positive regulation of cytokine production [direct assay: PMID 21860022]
- Il36g acts causally upstream of or within negative regulation of myoblast fusion [mutant phenotype: PMID 23844157]
- Il36g acts causally upstream of or within negative regulation of myoblast differentiation [mutant phenotype: PMID 23844157]
- Il36g acts causally upstream of or within positive regulation of interleukin-6 production [genetic interaction: PMID 21860022]
Other statements:
- Il36g (located in extracellular region) [direct assay: PMID 21860022]